Organism: Homo sapiens

Regulation collected from pathway and interaction resources:
Signalling regulators without a cited paper, each activates [this gene product]: AURKB, CLK2, DDR1, VRK3 [Wang]

Intercellular roles and location: intracellular

Target: FEV
Identifier: Q99581
Protein name: Protein FEV